Butyrophilin (BTN) family interactions

Organism: Homo sapiens
Source: Reactome R-HSA-8851680

Butyrophilins (BTNs) and butyrophilin like (BTNL) molecules are regulators of immune responses that belong to the immunoglobulin (Ig) superfamily of transmembrane proteins. They are structurally related to the B7 family of co-stimulatory molecules and have similar immunomodulatory functions (Afrache et al. 2012, Arnett & Viney 2014). BTNs are implicated in T cell development, activation and inhibition, as well as in the modulation of the interactions of T cells with antigen presenting cells and epithelial cells. Certain BTNsare genetically associated with autoimmune and inflammatory diseases (Abeler Domer et al. 2014).
The human butyrophilin family includes seven members that are subdivided into three subfamilies: BTN1, BTN2 and BTN3. The BTN1 subfamily contains only the prototypic single copy BTN1A1 gene, whereas the BTN2 and BTN3 subfamilies each contain three genes BTN2A1, BTN2A2 and BTN2A3, and BTN3A1, BTN3A2 and BTN3A3, respectively (note that BTN2A3 is a pseudogene). BTN1A1 has a crucial function in the secretion of lipids into milk (Ogg et al. 2004) and collectively, BTN2 and BTN3 proteins are cell surface transmembrane glycoproteins, that act as regulators of immune responses. BTNL proteins share considerable homology to the BTN family members. The human genome contains four BTNL genes: BTNL2, 3, 8 and 9 (Abeler Domer et al. 2014).
Evidence (PubMed): 15226505, 26772212, 23000944, 22030238, 25060581

Parent pathway: Adaptive Immune System

Steps (the source gives no order):

Reaction 1: BTN1A1 binds xanthine oxidoreductase (XDH)
Reaction: BTN1A1 [plasma membrane] + XDH [cytosol] => BTN1A1:XDH [plasma membrane]
The B30.2 cytoplasmic domain (PRY/SPRY domain) of Butyrophilin 1A1 (BTN1A1) binds the enzyme xanthine oxidoreductase (XDH). This interaction provides scaffolding function, stabilizes the milk fat globule membrane (MFGM), and aids in milk fat globule secretion (Jeong et al. 2009).
Where:
  BTN1A1:XDH = complex of BTN1A1, XDH
Evidence (PubMed): 12502743, 19531472

Reaction 2: BTN3A1 binds prenylated phosphoantigens
Reaction: phosphoantigens (pAgs) [extracellular region] + BTN3A1(BTN3A2,BTN3A3) [plasma membrane] => BTN3A1(BTN3A2,BTN3A3):pAgs [plasma membrane]
Butyrophilin 3A1 (BTN3A1) directly binds to small pyrophosphate containing organic molecules known as prenyl pyrophosphates or phosphoantigens (pAgs). These molecules are produced either endogenously, such as isopentenyl pyrophosphate (IPP), an intermediate of the mevalonate pathway in human cells that can accumulate intracellularly during tumorigenesis, or by microbes, such as hydroxy-methyl-butyl-pyrophosphate (HDMAPP, also known as HMBPP), a microbial intermediate of the 2-C-methyl-D-erythritol 4-phosphate (MEP) pathway. This interaction causes a conformational change in the extracellular domain of BTN3A1, which then leads to the activation of a specialized subset of gamma/delta T cells Vgamma9Vdelta2. The other two members of the BTN3A family, BTN3A2 and BTN3A3 may also be involved in the activation process (Sandstrom et al. 2014).
Where:
  BTN3A1(BTN3A2,BTN3A3) = any of BTN3A2, BTN3A3, BTN3A1
  BTN3A1(BTN3A2,BTN3A3):pAgs = complex of phosphoantigens (pAgs), BTN3A1(BTN3A2,BTN3A3)
Evidence (PubMed): 25657647, 26772212, 24703779

Reaction 3: BTNL2 binds activated T cells surface
Reaction: BTNL2 + Activated T Cell surface => BTNL2: activated T Cell surface
Takes place in: plasma membrane
Butyrophilin-like 2 (BTNL2), is a butyrophilin family member with homology to the B7 costimulatory molecules. BTNL2 binds to a putative receptor on activated T cells and functions to have an inhibitory effect on CD4+ T cell proliferation (Nguyen et al. 2006). It may also bind to receptors on liver and vascular endothelium in mouse (Arnett et al. 2007). Polymorphisms in BTNL2 have been linked with various autoimmune and inflammatory diseases (Pathan et al. 2009, Mochida et al. 2009, Arnett & Viney 2014).
Where:
  BTNL2: activated T Cell surface = complex of BTNL2, Activated T Cell surface
Evidence (PubMed): 16751379, 17237401, 19659809, 17610417, 23359506, 25060581

Reaction 4: BTN2A1 binds DC-SIGN
Reaction: CD209 + BTN2A1 => BTN2A1:CD209
Takes place in: plasma membrane
Butyrophilin 2A1 (BTN2A1) can bind to a lectin molecule, DC-specific ICAM3-grabbing non-integrin (DC-SIGN; also known as CD209), found on monocytes and dendritic cells. Binding of DC-SIGN is dependent on the tumor- and/or tissue-specific high-mannose glycosylation of BTN2A1 (Malcherek et al. 2007). BTN2A1 may represent a susceptibility gene for metabolic syndrome and myocardial infarction through an effect on dyslipidaemia (Fujimaki et al. 2011, Hiramatsu et al. 2012, Yamada et al. 2011, Arnett & Viney 2014).
Where:
  BTN2A1:CD209 = complex of CD209, BTN2A1
Evidence (PubMed): 21211798, 22977569, 22576629, 17785817, 25060581

Reaction 5: BTN2A2 binds T cell surface
Reaction: BTN2A2 + Activated T Cell surface => BTN2A2:activated T Cell surface
Takes place in: plasma membrane
BTN2A2 protein is upregulated upon T cell activation and interacts with activated T cells suggesting the presence of one or more receptors on these cells. It has been demonstrated that BTN2A2 inhibits T cell metabolism upon binding to its putative receptor on T cells (Smith et al. 2010).
Where:
  BTN2A2:activated T Cell surface = complex of BTN2A2, Activated T Cell surface
Evidence (PubMed): 26809444, 23833122, 20208008

Reaction 6: BTNL9 binds immune cell surfaces
Reaction: Immune Cell surface + BTNL9 => BTNL9:Immune cell surface
Takes place in: plasma membrane
Butyrophilin-like protein 9 (BTNL9) is expressed in a variety of tissues in humans and mice. No known function has been ascribed to BTNL9 but recombinant BTNL9-Fc has been shown to bind to many immune cells including T cells, B cells, macrophages and dendritic cells (Yamazaki et al. 2010).
Where:
  BTNL9:Immune cell surface = complex of Immune Cell surface, BTNL9
Evidence (PubMed): 20944003

Reaction 7: BTNL8 binds resting T cell surface
Reaction: Resting T Cell surface + BTNL8 => BTNL8: resting T cell surface
Takes place in: plasma membrane
Human BTNL8 (butyrophilin like 8), shares characteristics of both B7 and BTN like (BTNL) proteins. BTNL8 was shown to interact with a putative receptor on the surface of resting T cells but not activated T cells, and is able to promote activation of resting T lymphocytes (Chapoval et al. 2013).
Where:
  BTNL8: resting T cell surface = complex of Resting T Cell surface, BTNL8
Evidence (PubMed): 24036152

Reaction 8: BTN3A1 and BTN1A1 binds periplakin (PPL)
Reaction: BTN3A1,BTN1A1 [plasma membrane] + PPL [cytosol] => BTN3A1,BTN1A1:PPL [plasma membrane]
Periplakin (PPL) is a 195-kDa cytosolic protein of the cytoskeleton-associated plakin family. BTN3A1 and BTN1A1 are shown to interact with PPL with a membrane-proximal di-leucine motif located in their cytoplasmic tail (Rhodes et al. 2015).
Where:
  BTN3A1,BTN1A1 = any of BTN1A1, BTN3A1
  BTN3A1,BTN1A1:PPL = complex of BTN3A1,BTN1A1, PPL
Evidence (PubMed): 25637025

Genes (12): BTN1A1, BTN2A1, BTN2A2, BTN3A1, BTN3A2, BTN3A3, BTNL2, BTNL8, BTNL9, CD209, PPL, XDH